# Hydroxymethylglutaryl-CoA synthase (3-hydroxy-3-methylglutaryl coenzyme A synthase, hmgcs1, UniProt A0A0R4IQG1)

Organism: not recorded
EC: 2.3.3.10

## Function
This enzyme condenses acetyl-CoA with acetoacetyl-CoA to form HMG-CoA, which is the substrate for HMG-CoA reductase.

## Reactions catalysed
Acetyl-CoA + Acetoacetyl-CoA + Water => 3-Hydroxy-3-methylglutaryl-CoA + Coenzyme A